Organism: Streptococcus pneumoniae (strain Hungary19A-6)

Sub-pathway: (S)-tetrahydrodipicolinate from L-aspartate
Step 3 of 4: 4-hydroxy-tetrahydrodipicolinate synthase, gene dapA (SPH_1118), UniProt B1IBH4, EC 4.3.3.7
  L-aspartate 4-semialdehyde + pyruvate = (2S,4S)-4-hydroxy-2,3,4,5-tetrahydrodipicolinate + H2O + H(+) [RHEA:34171]
  Location: Cytoplasm
  Function: Catalyzes the condensation of (S)-aspartate-beta-semialdehyde [(S)-ASA] and pyruvate to 4-hydroxy-tetrahydrodipicolinate (HTPA).
  Evidence for the pathway: by sequence model
Step 4 of 4: 4-hydroxy-tetrahydrodipicolinate reductase, gene dapB (SPH_1671), UniProt B1ICX7, EC 1.17.1.8
  (S)-2,3,4,5-tetrahydrodipicolinate + NAD(+) + H2O = (2S,4S)-4-hydroxy-2,3,4,5-tetrahydrodipicolinate + NADH + H(+) [RHEA:35323]
  (S)-2,3,4,5-tetrahydrodipicolinate + NADP(+) + H2O = (2S,4S)-4-hydroxy-2,3,4,5-tetrahydrodipicolinate + NADPH + H(+) [RHEA:35331]
  Location: Cytoplasm
  Function: Catalyzes the conversion of 4-hydroxy-tetrahydrodipicolinate (HTPA) to tetrahydrodipicolinate.
  Evidence for the pathway: by sequence model

Sub-pathway: LL-2,6-diaminopimelate from (S)-tetrahydrodipicolinate (acetylase route)
Step 1 of 3: 2,3,4,5-tetrahydropyridine-2,6-dicarboxylate N-acetyltransferase, gene dapH (SPH_2285), UniProt B1I9G3, EC 2.3.1.89
  (S)-2,3,4,5-tetrahydrodipicolinate + acetyl-CoA + H2O = L-2-acetamido-6-oxoheptanedioate + CoA [RHEA:13085]
  Function: Catalyzes the transfer of an acetyl group from acetyl-CoA to tetrahydrodipicolinate.
  Evidence for the pathway: by sequence model
Step 3 of 3: N-acetyldiaminopimelate deacetylase, gene SPH_2284, UniProt B1I9G2, EC 3.5.1.47
  N-acetyl-(2S,6S)-2,6-diaminopimelate + H2O = (2S,6S)-2,6-diaminopimelate + acetate [RHEA:20405]
  Function: Catalyzes the conversion of N-acetyl-diaminopimelate to diaminopimelate and acetate.
  Evidence for the pathway: by sequence model

Pathway: L-lysine biosynthesis via DAP pathway (amino-acid biosynthesis) in Streptococcus pneumoniae (strain Hungary19A-6).
